Curated chemical-gene interactions, Comparative Toxicogenomics Database (part 9 of 10)
Organism: Mus musculus

- SLC22A2 protein affects the reaction [the compound results in increased lymphocyte migration], in Kidney (PMID 31493026)
- the compound results in increased macrophage migration, in Kidney (PMID 32888910)
- NUMB protein affects the reaction [the compound results in increased macrophage migration], in Kidney (PMID 32888910)
- the compound inhibits the reaction [[9,10-Dimethyl-1,2-benzanthracene co-treated with Croton Oil] results in increased mast cell migration], in Skin (PMID 37352108)
- the compound promotes the reaction [NPPC protein inhibits the reaction [[9,10-Dimethyl-1,2-benzanthracene co-treated with Croton Oil] results in increased mast cell migration]], in Skin (PMID 37352108)
- NPPC protein promotes the reaction [the compound inhibits the reaction [[9,10-Dimethyl-1,2-benzanthracene co-treated with Croton Oil] results in increased mast cell migration]], in Skin (PMID 37352108)
- [the compound affects membrane lipid catabolic process] which results in increased abundance of Malondialdehyde, in Cochlea (PMID 38490643)
- [the compound affects membrane lipid catabolic process] which results in increased abundance of Malondialdehyde, in Stria Vascularis, Pericytes, Cells, Cultured (PMID 38490643)
- the compound results in increased membrane lipid catabolic process, in Liver (PMID 17886225)
- [the compound results in increased membrane lipid catabolic process] which results in increased abundance of Malondialdehyde, in Ovary (PMID 38056807)
- ferrostatin-1 inhibits the reaction [[the compound results in increased membrane lipid catabolic process] which results in increased abundance of Malondialdehyde], in Ovary (PMID 38056807)
- Plant Extracts inhibits the reaction [the compound results in increased membrane lipid catabolic process], in Liver (PMID 17886225)
- Quercetin inhibits the reaction [[the compound affects membrane lipid catabolic process] which results in increased abundance of Malondialdehyde], in Cochlea (PMID 38490643)
- Quercetin inhibits the reaction [[the compound affects membrane lipid catabolic process] which results in increased abundance of Malondialdehyde], in Stria Vascularis, Pericytes, Cells, Cultured (PMID 38490643)
- Rosiglitazone inhibits the reaction [[the compound results in increased membrane lipid catabolic process] which results in increased abundance of Malondialdehyde], in Ovary (PMID 38056807)
- the compound results in decreased memory (PMID 32567747)
- Linagliptin inhibits the reaction [the compound results in decreased memory] (PMID 32567747)
- bromopyruvate promotes the reaction [the compound results in decreased metabolic process], in T-Lymphocytes, Cell Line, Tumor (PMID 28433571)
- the compound affects metabolic process, in Kidney Glomerulus, Cell Line (PMID 36372261)
- the compound results in decreased metabolic process, in T-Lymphocytes, Cell Line, Tumor (PMID 28433571)
- Sodium Acetate inhibits the reaction [the compound affects metabolic process], in Kidney Glomerulus, Cell Line (PMID 36372261)
- the compound results in increased microglial cell activation, in Arcuate Nucleus of Hypothalamus, Microglia (PMID 37769865)
- [the compound results in increased microglial cell activation] which results in increased expression of AIF1 protein, in Arcuate Nucleus of Hypothalamus, Microglia (PMID 37769865)
- [the compound affects regulation of urine volume] which results in decreased micturition, in Urine (PMID 35403300)
- the compound results in decreased mitochondrion organization, in Kidney, Mitochondria (PMID 34785303)
- the compound results in increased mononuclear cell migration, in Kidney Cortex (PMID 38795875)
- ARIH1 protein affects the reaction [the compound results in increased mRNA cap binding], in Embryonic Stem Cells (PMID 25624349)
- the compound results in increased mRNA cap binding, in Embryonic Stem Cells (PMID 25624349)
- the compound affects NAD metabolic process, in Cochlea (PMID 34089817)
- [the compound affects NAD metabolic process] which results in decreased abundance of NAD, in Cochlea (PMID 34089817)
- Nicotinamide Mononucleotide inhibits the reaction [[the compound affects NAD metabolic process] which results in decreased abundance of NAD], in Cochlea (PMID 34089817)
- Tryptophan inhibits the reaction [[the compound affects NAD metabolic process] which results in decreased abundance of NAD], in Cochlea (PMID 34089817)
- ambrisentan inhibits the reaction [the compound results in increased necrotic cell death], in Kidney Tubules, Epithelium (PMID 39892498)
- ambrisentan inhibits the reaction [the compound results in increased necrotic cell death], in Kidney Glomerulus (PMID 39892498)
- astilbin inhibits the reaction [the compound results in increased necrotic cell death], in Kidney (PMID 29471006)
- BDKRB2 gene mutant form inhibits the reaction [the compound results in increased necrotic cell death], in Kidney Tubules (PMID 24975837)
- Carbidopa inhibits the reaction [the compound results in increased necrotic cell death], in Kidney Tubules, Proximal, Epithelial Cells (PMID 34560070)
- ceric oxide inhibits the reaction [the compound results in increased necrotic cell death], in Embryo, Mammalian, Fibroblasts, Cell Line (PMID 29879412)
- the compound results in increased necrotic cell death, in Kidney Tubules (PMID 24975837)
- the compound results in increased necrotic cell death, in Kidney (PMID 29471006, 29752894, 32856486)
- the compound results in increased necrotic cell death, in Embryo, Mammalian, Fibroblasts, Cell Line (PMID 29879412)
- the compound results in increased necrotic cell death, in Kidney Tubules, Proximal, Cell Line (PMID 25806124)
- the compound results in increased necrotic cell death, in Kidney Tubules, Proximal (PMID 32888910)
- the compound results in increased necrotic cell death, in Kidney Tubules, Proximal, Epithelial Cells (PMID 34560070)
- the compound results in increased necrotic cell death, in Kidney Glomerulus (PMID 39892498)
- the compound results in increased necrotic cell death, in Kidney Tubules, Epithelium (PMID 39892498)
- N-(oxo-5,6-dihydrophenanthridin-2-yl)-N,N-dimethylacetamide hydrochloride inhibits the reaction [the compound results in increased necrotic cell death], in Kidney Tubules, Proximal, Cell Line (PMID 25806124)
- NUMB protein affects the reaction [the compound results in increased necrotic cell death], in Kidney Tubules, Proximal (PMID 32888910)
- nutlin 3 inhibits the reaction [the compound results in increased necrotic cell death], in Kidney (PMID 32856486)
- pinitol inhibits the reaction [the compound results in increased necrotic cell death], in Kidney (PMID 29752894)
- sarpogrelate inhibits the reaction [the compound results in increased necrotic cell death], in Kidney Tubules, Proximal, Epithelial Cells (PMID 34560070)
- Aspirin inhibits the reaction [the compound results in increased negative regulation of ATP biosynthetic process], in Kidney (PMID 37179038)
- the compound results in increased negative regulation of ATP biosynthetic process, in Kidney (PMID 37179038)
- the compound results in increased negative regulation of cell growth, in Hair Cells, Auditory (PMID 36341876)
- the compound inhibits the reaction [Benzo(a)pyrene results in increased negative regulation of cell maturation], in Dendritic Cells (PMID 34437932)
- the compound inhibits the reaction [Benzo(a)pyrene results in increased negative regulation of cell maturation], in CD8-Positive T-Lymphocytes (PMID 34437932)
- the compound results in increased negative regulation of cell population proliferation, in Melanocytes, Cell Line, Tumor (PMID 31133874)
- the compound results in increased negative regulation of cell population proliferation, in 3T3 Cells (PMID 34157415)
- N-(oxo-5,6-dihydrophenanthridin-2-yl)-N,N-dimethylacetamide hydrochloride promotes the reaction [the compound results in increased negative regulation of cell population proliferation], in Melanocytes, Cell Line, Tumor (PMID 31133874)
- the compound results in increased negative regulation of ERK1 and ERK2 cascade, in Lung (PMID 29148169)
- SIRT3 protein promotes the reaction [Metformin inhibits the reaction [the compound results in increased negative regulation of glucose import]], in Ear, Hair Cells, Auditory, Outer (PMID 36800006)
- the compound results in increased negative regulation of male germ cell proliferation, in Testis, Germ Cells (PMID 29733421)
- [Etoposide co-treated with the compound co-treated with Bleomycin] results in increased negative regulation of male germ cell proliferation, in Testis, Germ Cells (PMID 29733421)
- Aspirin inhibits the reaction [the compound results in increased negative regulation of mitochondrial DNA replication], in Kidney (PMID 37179038)
- the compound results in increased negative regulation of mitochondrial DNA replication, in Kidney (PMID 37179038)
- the compound results in increased negative regulation of mitochondrial fusion, in Melanocytes, Cell Line, Tumor (PMID 31133874)
- N-(oxo-5,6-dihydrophenanthridin-2-yl)-N,N-dimethylacetamide hydrochloride promotes the reaction [the compound results in increased negative regulation of mitochondrial fusion], in Melanocytes, Cell Line, Tumor (PMID 31133874)
- PARP1 gene mutant form promotes the reaction [the compound results in increased negative regulation of mitochondrial fusion], in Melanocytes, Cell Line, Tumor (PMID 31133874)
- CDM-3008 inhibits the reaction [Luteolin inhibits the reaction [the compound results in increased negative regulation of mitochondrial membrane potential]], in Cochlea, Cell Line (PMID 38103742)
- the compound results in increased negative regulation of mitochondrial membrane potential, in Cochlea, Cell Line (PMID 38103742)
- the compound results in increased negative regulation of mitochondrial membrane potential, in Stria Vascularis, Pericytes, Cells, Cultured, Mitochondria (PMID 38490643)
- Luteolin inhibits the reaction [the compound results in increased negative regulation of mitochondrial membrane potential], in Cochlea, Cell Line (PMID 38103742)
- Quercetin inhibits the reaction [the compound results in increased negative regulation of mitochondrial membrane potential], in Stria Vascularis, Pericytes, Cells, Cultured, Mitochondria (PMID 38490643)
- the compound results in increased negative regulation of mitotic cell cycle, in Organ of Corti, Epithelial Cells, Cell Line (PMID 26193055)
- erdosteine inhibits the reaction [the compound results in increased negative regulation of mitotic cell cycle], in Organ of Corti, Epithelial Cells, Cell Line (PMID 26193055)
- the compound results in increased negative regulation of p38MAPK cascade, in Lung (PMID 29148169)
- the compound results in increased negative regulation of phosphatidylinositol 3-kinase signaling, in Lung (PMID 29148169)
- [benzyloxycarbonylleucyl-leucyl-leucine aldehyde results in increased negative regulation of proteasomal ubiquitin-dependent protein catabolic process] which results in increased susceptibility to the compound, in Muscle Fibers, Skeletal, Cell Line (PMID 32738330)
- the compound results in increased negative regulation of superoxide dismutase activity, in Cochlea (PMID 38490643)
- the compound results in increased negative regulation of superoxide dismutase activity, in Stria Vascularis, Pericytes, Cells, Cultured (PMID 38490643)
- the compound results in increased negative regulation of superoxide dismutase activity, in Kidney (PMID 38462020)
- Quercetin inhibits the reaction [the compound results in increased negative regulation of superoxide dismutase activity], in Cochlea (PMID 38490643)
- Quercetin inhibits the reaction [the compound results in increased negative regulation of superoxide dismutase activity], in Stria Vascularis, Pericytes, Cells, Cultured (PMID 38490643)
- apelin-13 peptide inhibits the reaction [the compound results in increased neuron apoptotic process], in Cochlea, Neurons (PMID 37395757)
- the compound results in increased neuron apoptotic process, in Cochlea, Neurons (PMID 37395757)
- apelin-13 peptide inhibits the reaction [the compound results in decreased neuron projection morphogenesis], in Cochlea, Neurons (PMID 37395757)
- the compound results in decreased neuron projection morphogenesis, in Cochlea, Neurons (PMID 37395757)
- the compound results in increased neutrophil migration, in Kidney (PMID 32888910)
- NUMB protein affects the reaction [the compound results in increased neutrophil migration], in Kidney (PMID 32888910)
- the compound results in increased nitric oxide biosynthetic process, in Kidney (PMID 29752894)
- the compound results in increased nitric oxide biosynthetic process (PMID 28606469)
- the compound results in increased nitric oxide biosynthetic process, in Serum (PMID 29191451)
- the compound results in increased nitric oxide biosynthetic process, in Ovary (PMID 31874189)
- pinitol inhibits the reaction [the compound results in increased nitric oxide biosynthetic process], in Kidney (PMID 29752894)
- Resveratrol inhibits the reaction [the compound results in increased nitric oxide biosynthetic process] (PMID 28606469)
- 2-(4-(2-carboxyethyl)phenethylamino)-5'-N-ethylcarboxamidoadenosine inhibits the reaction [[[Phosphorus, Dietary co-treated with the compound] affects nitric oxide metabolic process] which results in decreased abundance of Nitric Oxide], in Kidney (PMID 39332792)
- [Phosphorus, Dietary co-treated with the compound] affects nitric oxide metabolic process, in Kidney (PMID 39332792)
- [[Phosphorus, Dietary co-treated with the compound] affects nitric oxide metabolic process] which results in decreased abundance of Nitric Oxide, in Kidney (PMID 39332792)
- the compound results in increased nuclear fragmentation involved in apoptotic nuclear change, in Melanocytes, Cell Line, Tumor (PMID 31133874)
- N-(oxo-5,6-dihydrophenanthridin-2-yl)-N,N-dimethylacetamide hydrochloride promotes the reaction [the compound results in increased nuclear fragmentation involved in apoptotic nuclear change], in Melanocytes, Cell Line, Tumor (PMID 31133874)
- the compound results in increased ovarian follicle atresia, in Ovarian Follicle (PMID 31874189)
- Acetylcysteine inhibits the reaction [the compound results in decreased ovarian follicle development], in Ovarian Follicle (PMID 33031932)
- the compound results in decreased ovarian follicle development, in Ovarian Follicle (PMID 33031932)
- Rutin inhibits the reaction [the compound results in decreased ovarian follicle development], in Ovarian Follicle (PMID 33031932)
- the compound results in increased positive regulation of apoptotic DNA fragmentation, in Organ of Corti, Epithelial Cells, Cell Line (PMID 26193055)
- erdosteine inhibits the reaction [the compound results in increased positive regulation of apoptotic DNA fragmentation], in Organ of Corti, Epithelial Cells, Cell Line (PMID 26193055)
- [[Antigens, Polyomavirus Transforming co-treated with Asbestos, Crocidolite] results in decreased response to antineoplastic agent] inhibits the reaction [the compound results in increased positive regulation of apoptotic process], in Peritoneum, Epithelial Cells, Cells, Cultured (PMID 24130165)
- Antigens, Polyomavirus Transforming inhibits the reaction [Asbestos, Crocidolite promotes the reaction [the compound results in increased positive regulation of apoptotic process]], in Peritoneum, Epithelial Cells, Cells, Cultured (PMID 24130165)
- Asbestos, Crocidolite promotes the reaction [the compound results in increased positive regulation of apoptotic process], in Peritoneum, Epithelial Cells, Cells, Cultured (PMID 24130165)
- Aspirin inhibits the reaction [the compound results in increased positive regulation of apoptotic process], in Kidney, Kidney Tubules (PMID 37179038)
- BBC3 protein affects the reaction [the compound affects positive regulation of apoptotic process], in Brain, Neurons, Cells, Cultured (PMID 20477944)
- CDM-3008 inhibits the reaction [Luteolin inhibits the reaction [the compound results in increased positive regulation of apoptotic process]], in Cochlea, Cell Line (PMID 38103742)
- the compound affects positive regulation of apoptotic process, in Brain, Neurons, Cells, Cultured (PMID 20477944)
- the compound promotes the reaction [Sildenafil Citrate results in increased positive regulation of apoptotic process], in Tumor Cells, Cultured (PMID 38059649)
- the compound results in increased positive regulation of apoptotic process, in Kidney (PMID 26739623, 37087747, 38462020)
- the compound results in increased positive regulation of apoptotic process, in Peritoneum, Epithelial Cells, Cells, Cultured (PMID 24130165)
- the compound results in increased positive regulation of apoptotic process, in Testis, Germ Cells (PMID 29733421)
- the compound results in increased positive regulation of apoptotic process, in Melanocytes, Cell Line, Tumor (PMID 31133874)
- the compound results in increased positive regulation of apoptotic process, in Myocardium (PMID 33952797)
- the compound results in increased positive regulation of apoptotic process, in Kidney Tubules, Epithelial Cells (PMID 35367536)
- the compound results in increased positive regulation of apoptotic process, in Hair Cells, Auditory (PMID 35304134)
- the compound results in increased positive regulation of apoptotic process, in Ear, Hair Cells, Auditory, Outer (PMID 36800006)
- the compound results in increased positive regulation of apoptotic process, in Kidney, Kidney Tubules (PMID 37179038)
- the compound results in increased positive regulation of apoptotic process, in Cochlea, Cell Line (PMID 38103742)
- the compound results in increased positive regulation of apoptotic process, in Stria Vascularis, Pericytes, Cells, Cultured (PMID 38490643)
- the compound results in increased positive regulation of apoptotic process, in Tumor Cells, Cultured (PMID 38059649)
- the compound results in increased positive regulation of apoptotic process, in Ovary (PMID 38056807)
- ferrostatin-1 inhibits the reaction [the compound results in increased positive regulation of apoptotic process], in Ovary (PMID 38056807)
- Lovastatin inhibits the reaction [the compound results in increased positive regulation of apoptotic process], in Kidney (PMID 26739623)
- Luteolin inhibits the reaction [the compound results in increased positive regulation of apoptotic process], in Cochlea, Cell Line (PMID 38103742)
- madecassoside inhibits the reaction [the compound results in increased positive regulation of apoptotic process], in Kidney (PMID 37087747)
- Melatonin inhibits the reaction [the compound results in increased positive regulation of apoptotic process], in Kidney Tubules, Epithelial Cells (PMID 35367536)
- Metformin inhibits the reaction [the compound results in increased positive regulation of apoptotic process], in Ear, Hair Cells, Auditory, Outer (PMID 36800006)
- [N-(oxo-5,6-dihydrophenanthridin-2-yl)-N,N-dimethylacetamide hydrochloride co-treated with the compound] results in increased positive regulation of apoptotic process, in Melanocytes, Cell Line, Tumor (PMID 31133874)
- Quercetin inhibits the reaction [the compound results in increased positive regulation of apoptotic process], in Stria Vascularis, Pericytes, Cells, Cultured (PMID 38490643)
- Rosiglitazone inhibits the reaction [the compound results in increased positive regulation of apoptotic process], in Ovary (PMID 38056807)
- Rutin inhibits the reaction [the compound results in increased positive regulation of apoptotic process], in Hair Cells, Auditory (PMID 35304134)
- salvianolic acid B inhibits the reaction [the compound results in increased positive regulation of apoptotic process], in Myocardium (PMID 33952797)
- Sildenafil Citrate promotes the reaction [the compound results in increased positive regulation of apoptotic process], in Tumor Cells, Cultured (PMID 38059649)
- SIRT3 protein promotes the reaction [Metformin inhibits the reaction [the compound results in increased positive regulation of apoptotic process]], in Ear, Hair Cells, Auditory, Outer (PMID 36800006)
- TRP53 protein affects the reaction [the compound affects positive regulation of apoptotic process], in Brain, Neurons, Cells, Cultured (PMID 20477944)
- Acetylcysteine inhibits the reaction [the compound results in increased positive regulation of autophagosome assembly], in Organ of Corti, Cell Line (PMID 29454061)
- Acetylcysteine inhibits the reaction [the compound results in increased positive regulation of autophagosome assembly], in Hair Cells, Auditory (PMID 29454061)
- ATG7 gene mutant form inhibits the reaction [trichostatin A promotes the reaction [the compound results in increased positive regulation of autophagosome assembly]], in Kidney Tubules, Proximal, Epithelial Cells (PMID 29476062)
- the compound results in increased positive regulation of autophagosome assembly, in Organ of Corti, Cell Line (PMID 29454061)
- the compound results in increased positive regulation of autophagosome assembly, in Hair Cells, Auditory (PMID 29454061)
- the compound results in increased positive regulation of autophagosome assembly, in Kidney Tubules, Proximal, Epithelial Cells (PMID 29476062)
- NLRX1 protein promotes the reaction [the compound results in increased positive regulation of autophagosome assembly], in Organ of Corti, Cell Line (PMID 29454061)
- trichostatin A promotes the reaction [the compound results in increased positive regulation of autophagosome assembly], in Kidney Tubules, Proximal, Epithelial Cells (PMID 29476062)
- ATG7 gene mutant form inhibits the reaction [the compound results in increased positive regulation of autophagosome maturation], in Kidney Tubules, Proximal, Epithelial Cells, Cell Line (PMID 29476062)
- ATG7 gene mutant form inhibits the reaction [the compound results in increased positive regulation of autophagosome maturation], in Kidney (PMID 29476062)
- the compound results in increased positive regulation of autophagosome maturation, in Kidney Tubules, Proximal, Epithelial Cells, Cell Line (PMID 29476062)
- the compound results in increased positive regulation of autophagosome maturation, in Kidney (PMID 29476062)
- 2-(2-amino-3-methoxyphenyl)-4H-1-benzopyran-4-one inhibits the reaction [the compound results in increased positive regulation of cell death], in Organ of Corti, Epithelial Cells, Cell Line (PMID 26193055)
- 2-(4-morpholinyl)-8-phenyl-4H-1-benzopyran-4-one inhibits the reaction [erdosteine inhibits the reaction [the compound results in increased positive regulation of cell death]], in Organ of Corti, Epithelial Cells, Cell Line (PMID 26193055)
- Acetylcysteine inhibits the reaction [the compound results in increased positive regulation of cell death], in Organ of Corti, Cell Line (PMID 29454061)
- Acetylcysteine inhibits the reaction [the compound results in increased positive regulation of cell death], in Hair Cells, Auditory (PMID 29454061)
- Akt-I-1,2 compound inhibits the reaction [erdosteine inhibits the reaction [the compound results in increased positive regulation of cell death]], in Organ of Corti, Epithelial Cells, Cell Line (PMID 26193055)
- the compound results in increased positive regulation of cell death, in Neural Stem Cells, Neuroglia, Cell Line, Tumor, Hybrid Cells (PMID 23628706)
- the compound results in increased positive regulation of cell death, in Organ of Corti, Cell Line (PMID 29454061, 30952644)
- the compound results in increased positive regulation of cell death, in Hair Cells, Auditory (PMID 29454061)
- the compound results in increased positive regulation of cell death, in Hepatocytes, Cells, Cultured (PMID 31978392)
- NFE2L2 inhibits the reaction [the compound results in increased positive regulation of cell death], in Organ of Corti, Epithelial Cells, Cell Line (PMID 26193055)
- NFE2L2 promotes the reaction [erdosteine inhibits the reaction [the compound results in increased positive regulation of cell death]], in Organ of Corti, Epithelial Cells, Cell Line (PMID 26193055)
- NLRX1 protein promotes the reaction [the compound results in increased positive regulation of cell death], in Organ of Corti, Cell Line (PMID 29454061)
- OTOS protein inhibits the reaction [the compound results in increased positive regulation of cell death], in Organ of Corti, Cell Line (PMID 30952644)
- the compound results in decreased positive regulation of cell population proliferation, in Neural Stem Cells, Neuroglia, Cell Line, Tumor, Hybrid Cells (PMID 23628706)
- Asbestos, Crocidolite inhibits the reaction [the compound results in increased positive regulation of cellular senescence], in Peritoneum, Epithelial Cells, Cells, Cultured (PMID 24130165)
- the compound results in increased positive regulation of cellular senescence, in Peritoneum, Epithelial Cells, Cells, Cultured (PMID 24130165)
- the compound results in increased positive regulation of cytolysis, in Myocardium (PMID 33952797)
- salvianolic acid B inhibits the reaction [the compound results in increased positive regulation of cytolysis], in Myocardium (PMID 33952797)
- acetovanillone inhibits the reaction [the compound results in increased positive regulation of epithelial cell apoptotic process], in Organ of Corti, Cell Line (PMID 22147442)
- the compound results in increased positive regulation of epithelial cell apoptotic process, in Organ of Corti, Cell Line (PMID 22147442)
- the compound results in increased positive regulation of ERK1 and ERK2 cascade, in NIH 3T3 Cells (PMID 16386719)
- N-acetyl-Cys-Gly-Pro-Cys-amide inhibits the reaction [the compound results in increased positive regulation of ERK1 and ERK2 cascade], in NIH 3T3 Cells (PMID 16386719)
- N-acetyl glycine cysteine amide inhibits the reaction [the compound results in increased positive regulation of ERK1 and ERK2 cascade], in NIH 3T3 Cells (PMID 16386719)
- the compound results in increased positive regulation of ferroptosis, in Kidney (PMID 38670420)
- the compound results in increased positive regulation of ferroptosis, in Ovary (PMID 38056807)
- leonurine inhibits the reaction [the compound results in increased positive regulation of ferroptosis], in Kidney (PMID 38670420)
- the compound results in increased positive regulation of inflammatory response, in Kidney (PMID 37087747)
- madecassoside inhibits the reaction [the compound results in increased positive regulation of inflammatory response], in Kidney (PMID 37087747)
- BDKRB2 gene mutant form inhibits the reaction [the compound results in increased positive regulation of interleukin-1 beta production], in Kidney (PMID 24975837)
- the compound results in increased positive regulation of interleukin-1 beta production, in Kidney (PMID 24975837)
- Aspirin inhibits the reaction [the compound results in increased positive regulation of lipid catabolic process], in Kidney (PMID 37179038)
- the compound results in increased positive regulation of lipid catabolic process, in Kidney (PMID 37179038)
- [PARP1 gene mutant form results in increased susceptibility to the compound] which results in increased positive regulation of mitochondrial membrane potential, in Melanocytes, Cell Line, Tumor (PMID 31133874)
- the compound results in decreased positive regulation of multicellular organism growth, in Body Regions (PMID 29148169)
- the compound results in increased positive regulation of necrotic cell death, in Testis, Germ Cells (PMID 27815112)
- the compound results in increased positive regulation of necrotic cell death, in Kidney, Kidney Tubules (PMID 40323313)
- Fomepizole inhibits the reaction [the compound results in increased positive regulation of necrotic cell death], in Kidney, Kidney Tubules (PMID 40323313)

Compound: Cisplatin (MeSH D002945)
